MNXR177811: cis,cis-delta9,21-3-oxo-C40:2-[acyl-carrier protein] synthase

Reaction: O-[S-(7Z,19Z-octatriacontadienoylpantetheine)-4'-phosphoryl]-L-serine residue + Malonyl-acyl-carrierprotein- = O-[S-3-oxo-(9Z,21Z-tetracontadienoylpantetheine)-4'-phosphoryl]-L-serine residue + CO2 + Holo-ACP-Synthases
Not balanced or not checked.
Compounds:
- O-[S-(7Z,19Z-octatriacontadienoylpantetheine)-4'-phosphoryl]-L-serine residue (MNXM11054; chebi:87885), C52H95N3O9PS*2, charge -1, SMILES [*]N[C@@H](COP(=O)([O-])OCC(C)(C)[C@@H](O)C(=O)NCCC(=O)NCCSC(=O)CCCCC/C=C\CCCCCCCCCC/C=C\CCCCCCCCCCCCCCCCCC)C([*])=O
- Malonyl-acyl-carrierprotein- (MNXM731940; seedM:cpd11492)
- O-[S-3-oxo-(9Z,21Z-tetracontadienoylpantetheine)-4'-phosphoryl]-L-serine residue (MNXM11059; chebi:87886), C54H97N3O10PS*2, charge -1, SMILES [*]N[C@@H](COP(=O)([O-])OCC(C)(C)[C@@H](O)C(=O)NCCC(=O)NCCSC(=O)CC(=O)CCCCC/C=C\CCCCCCCCCC/C=C\CCCCCCCCCCCCCCCCCC)C([*])=O
- CO2 (MNXM13; chebi:16526), CO2, charge 0, SMILES O=C=O
- Holo-ACP-Synthases (MNXM527166; seedM:cpd27255)
EC numbers: 2.3.1.179 (beta-ketoacyl-[acyl-carrier-protein] synthase II)

The same reaction in each source database:
- ModelSEED rxn26578 (cis,cis-delta9,21-3-oxo-C40:2-[acyl-carrier protein] synthase; RXN1G-172.c): Malonyl-acyl-carrierprotein- + a cis,cis-delta7,19-C38:2-[acp] = CO2 + Holo-ACP-Synthases + a cis,cis-delta9,21-3-oxo-C40:2-[acp]
